UBE2Q1 (Homo sapiens): relations recorded in Comparative Toxicogenomics Database

UBE2Q1 is affected by all-trans-retinoic acid [PMID 33167477]; aristolochic acid A [PMID 33212167]; atrazine [PMID 22378314]; benzene [PMID 19162166]; bisphenol A [PMID 22576693, 34947998]; diazinon [PMID 22964155]; doxorubicin [PMID 29803840]; ivermectin [PMID 32959892]; perfluorohexanesulfonic acid [PMID 25812627]; perfluorononanoic acid [PMID 25812627]; perfluorooctane-1-sulfonic acid [PMID 25812627]; perfluorooctanoic acid [PMID 25812627]; trichostatin A [PMID 28542535]; tunicamycin [PMID 29453283]; valproic acid [PMID 23179753]; venlafaxine hydrochloride [PMID 16341940].